Candidate Homo sapiens genes, from OCR of the figure and alias matching: GRM1, PLD2, PTGS2, ORAI2, TRPV4, KCNJ2, RHOA, PTGS1, MAPT

Caption: Modified IPA curated neurovascular coupling pathway illustrating dysregulated expression of genes involved in neurovascular coupling. DEGs identified in Ohia brain highlighted in purple outline
Paper: Mitotic block and epigenetic repression underlie neurodevelopmental defects and neurobehavioral deficits in congenital heart disease. George C. Gabriel, et al. Nat Commun. 2025;16(NA). PMC11707140, F5
Pathway figure: Dysregulated expression of genes associated with neurovascular coupling
